Methionine Salvage in Homo sapiens
Subsystem of Bordbar2011_HumanErythrocyte_MetabolicNetwork (BioModels MODEL1106080000), a genome-scale metabolic model of Homo sapiens. It holds 5 reactions and 3 genes.

1. 5-methylthioribose-1-phosphate isomerase, EC 5.3.1.23
   5-Methylthio-5-deoxy-D-ribose 1-phosphate <-> 5-Methylthio-5-deoxy-D-ribulose 1-phosphate  (cytoplasm)

2. 5-Methylthio-5-deoxy-D-ribulose 1-phosphate dehydratase, EC 4.2.1.109
   5-Methylthio-5-deoxy-D-ribulose 1-phosphate -> 2,3-diketo-5-methylthio-1-phosphopentane + H2O  (cytoplasm)

3. acireductone synthase (homo sapiens)
   2,3-diketo-5-methylthio-1-phosphopentane + H2O -> 1,2-Dihydroxy-5-(methylthio)pent-1-en-3-one + Phosphate  (cytoplasm)
   Genes: ENOPH1 [Enoph1]

4. Acireductone Dixoygenase 1 (homo sapiens)
   1,2-Dihydroxy-5-(methylthio)pent-1-en-3-one + O2 -> 2-keto-4-methylthiobutyrate + Formate + 2 H+  (cytoplasm)
   Genes: ADI1 [Adi1]

5. 2-keto-4-methylthiobutyrate transaminase
   2-keto-4-methylthiobutyrate + L-Glutamate -> 2-Oxoglutarate + L-Methionine  (cytoplasm)
   Genes: Tat.1

Genes: Tat.1, ADI1, ENOPH1